RHEA:80015: a ganglioside Ac-O-9-GD1b(d18:1(4E)) + CMP-N-acetyl-beta-neuraminate = a ganglioside Ac-O-9-GT1b (d18:1(4E)) + CMP + H(+)

Left side:
- a ganglioside Ac-O-9-GD1b(d18:1(4E)) [β-D-galactosyl-(1→3)-N-acetyl-β-D-galactosaminyl-(1→4)-[N-acetyl-9-O-acetylneuraminosyl-(2→8)-α-N-acetylneuraminosyl-(2→3)]-β-D-galactosyl-(1→4)-β-D-glucosyl-(1↔1')-ceramide(d18:1(4E))(2−)]: CHEBI:231269; formula C69H113N4O40R, charge -2; SMILES *C(=O)N[C@@H](CO[C@@H]1O[C@H](CO)[C@@H](O[C@@H]2O[C@H](CO)[C@H](O[C@@H]3O[C@H](CO)[C@H](O)[C@H](O[C@@H]4O[C@H](CO)[C@H](O)[C@H](O)[C@H]4O)[C@H]3NC(C)=O)[C@H](O[C@]3(C(=O)[O-])C[C@H](O)[C@@H](NC(C)=O)[C@H]([C@H](O)[C@@H](CO)O[C@]4(C(=O)[O-])C[C@H](O)[C@@H](NC(C)=O)[C@H]([C@H](O)[C@H](O)COC(C)=O)O4)O3)[C@H]2O)[C@H](O)[C@H]1O)[C@H](O)/C=C/CCCCCCCCCCCCC
- CMP-N-acetyl-beta-neuraminate [CMP-N-acetyl-β-neuraminate(2−)]: CHEBI:57812; formula C20H29N4O16P, charge -2; SMILES CC(=O)N[C@H]1[C@H]([C@H](O)[C@H](O)CO)O[C@](OP(=O)([O-])OC[C@H]2O[C@@H](n3ccc(N)nc3=O)[C@H](O)[C@@H]2O)(C(=O)[O-])C[C@@H]1O
Right side:
- a ganglioside Ac-O-9-GT1b (d18:1(4E)) [N-acetyl-α-neuraminosyl-(2→3)-β-D-galactosyl-(1→3)-N-acetyl-β-galactosaminyl-(1→4)-[α-N-acetyl-9-O-acetylneuraminosyl-(2→8)-N-acetyl-α-neuraminosyl-(2→3)]-β-D-galactosyl-(1→4)-β-D-glucosyl-(1↔1')-ceramide(d18:1(4E))(3−)]: CHEBI:142334; formula C80H129N5O48R, charge -3; SMILES *C(=O)N[C@@H](CO[C@@H]1O[C@H](CO)[C@@H](O[C@@H]2O[C@H](CO)[C@H](O[C@@H]3O[C@H](CO)[C@H](O)[C@H](O[C@@H]4O[C@H](CO)[C@H](O)[C@H](O[C@]5(C(=O)[O-])C[C@H](O)[C@@H](NC(C)=O)[C@H]([C@H](O)[C@H](O)CO)O5)[C@H]4O)[C@H]3NC(C)=O)[C@H](O[C@]3(C(=O)[O-])C[C@H](O)[C@@H](NC(C)=O)[C@H]([C@H](O)[C@@H](CO)O[C@]4(C(=O)[O-])C[C@H](O)[C@@H](NC(C)=O)[C@H]([C@H](O)[C@H](O)COC(C)=O)O4)O3)[C@H]2O)[C@H](O)[C@H]1O)[C@H](O)/C=C/CCCCCCCCCCCCC
- CMP [cytidine 5'-monophosphate(2−)]: CHEBI:60377; formula C9H12N3O8P, charge -2; SMILES Nc1ccn([C@@H]2O[C@H](COP(=O)([O-])[O-])[C@@H](O)[C@H]2O)c(=O)n1
- H(+) [hydron]: CHEBI:15378; formula H, charge 1; SMILES [H+]
Reaction SMILES (left to right): *C(=O)N[C@@H](CO[C@@H]1O[C@H](CO)[C@@H](O[C@@H]2O[C@H](CO)[C@H](O[C@@H]3O[C@H](CO)[C@H](O)[C@H](O[C@@H]4O[C@H](CO)[C@H](O)[C@H](O)[C@H]4O)[C@H]3NC(C)=O)[C@H](O[C@]3(C(=O)[O-])C[C@H](O)[C@@H](NC(C)=O)[C@]([H])([C@H](O)[C@@H](CO)O[C@]4(C(=O)[O-])C[C@H](O)[C@@H](NC(C)=O)[C@]([H])([C@H](O)[C@H](O)COC(C)=O)O4)O3)[C@H]2O)[C@H](O)[C@H]1O)[C@H](O)/C=C/CCCCCCCCCCCCC.[H][C@@]1([C@H](O)[C@H](O)CO)O[C@](OP(=O)([O-])OC[C@H]2O[C@@H](N3C=CC(N)=NC3=O)[C@H](O)[C@@H]2O)(C(=O)[O-])C[C@H](O)[C@H]1NC(C)=O>>*C(=O)N[C@@H](CO[C@@H]1O[C@H](CO)[C@@H](O[C@@H]2O[C@H](CO)[C@H](O[C@@H]3O[C@H](CO)[C@H](O)[C@H](O[C@@H]4O[C@H](CO)[C@H](O)[C@H](O[C@]5(C(=O)[O-])C[C@H](O)[C@@H](NC(C)=O)[C@]([H])([C@H](O)[C@H](O)CO)O5)[C@H]4O)[C@H]3NC(C)=O)[C@H](O[C@]3(C(=O)[O-])C[C@H](O)[C@@H](NC(C)=O)[C@]([H])([C@H](O)[C@@H](CO)O[C@]4(C(=O)[O-])C[C@H](O)[C@@H](NC(C)=O)[C@]([H])([C@H](O)[C@H](O)COC(C)=O)O4)O3)[C@H]2O)[C@H](O)[C@H]1O)[C@H](O)/C=C/CCCCCCCCCCCCC.NC1=NC(=O)N([C@@H]2O[C@H](COP(=O)([O-])[O-])[C@@H](O)[C@H]2O)C=C1.[H+]
Status: preliminary, chemically balanced.
Comment: child reaction of RHEA:80011, where the sphingoid base is represented by sphingosine (d18:1(4E)) which is the most prevalent sphingoid base in human
Specific form of: a ganglioside Ac-O-9-GD1b + CMP-N-acetyl-beta-neuraminate = a ganglioside Ac-O-9-GT1b + CMP + H(+) (RHEA:80011)
